Category: GTF2I-like
Organism: Homo sapiens
Source: Lambert2018, binding domain

Members (4):
GTF2I, GTF2IRD1, GTF2IRD2, GTF2IRD2B